EC 1.3.1.10: enoyl-[acyl-carrier-protein] reductase (NADPH, Si-specific) (BRENDA) (part 2 of 2)

Protein in Candida tropicalis: enzyme Etr1p [Airenne 2003]
Natural substrates and products in Candida tropicalis: trans-2,3-dehydroacyl-[acyl-carrier protein] + NADPH -> acyl-[acyl-carrier protein] + NADP+ (reaction within the fatty acid synthase complex, indispensable for respiratory function in mitochondria) [Airenne 2003]
Substrates and products in Candida tropicalis: trans-2,3-dehydroacyl-[acyl-carrier protein] + NADPH -> acyl-[acyl-carrier protein] + NADP+ [Airenne 2003]; trans-2-hexenoyl-CoA + NADPH -> hexanoyl-CoA + NADP+ [Airenne 2003]
Cofactors in Candida tropicalis: NADPH (dependent on, tyrosine in the binding cleft is critical for enzyme activity, NADPH binding induces conformational changes in the enzyme, overview) [Airenne 2003]
Specific activity in Candida tropicalis: 0.2 µmol/min/mg (purified recombinant mutant Y79N) [Airenne 2003]; 20 µmol/min/mg (purified recombinant wild-type enzyme) [Airenne 2003]
Localisation in Candida tropicalis: mitochondrion [Airenne 2003]
Variants in Candida tropicalis: Y79N (site-directed mutagenesis, mutant shows native fold, but only 0.1% of the wild-type enzyme activity, no rescue of the enzyme-deficient mutant strain mrf1DELTA) [Airenne 2003]
Crystal structure in Candida tropicalis: purified recombinant wild-type enzyme free and in complex with NADPH, mutant enzyme Y79N, hanging drop vapour diffusion method, 22°C, 15-25 mg/ml free enzyme in 50 mM sodium phosphate, pH 7.0, 150 mM NaCl with or without 10 mM NADPH, in a 1:1 ratio with reservoir solution containing 1.9 M ammonium sulfate, and 0.1 M N-(2-acetamido)-2-iminodiacetic acid/NaOH, at pH 6.5 for the free enzyme and pH 7.0 for the cofactor-complexed enzyme, mutant Y79N is crystallized using 15 mg/ml protein and reservoir solution at pH 7.0, labeling by soaking in heavy-atom-solutions, X-ray diffraction structure determination and analysis at 1.7 A, 2.25 A, and 2.6 A, respectively [Airenne 2003]
Cloning in Candida tropicalis: overexpression of wild-type enzyme and mutant Y79N in enzyme-deficient Saccharomyces cerevisiae mutant strain BJ1991 mrf1DELTA, using the catalase 1 promotor [Airenne 2003]
Purification in Candida tropicalis: recombinant wild-type enzyme and mutant Y79N from Saccharomyces cerevisiae mutant strain BJ1991 mrf1DELTA [Airenne 2003]
Names used in Candida tropicalis: 2-enoyl thioester reductase [Airenne 2003]; enoyl thioester reductase [Airenne 2003]; Etr1p [Airenne 2003]; enzyme belongs to the medium-chain dehydrogenase/reductase superfamily of enzymes [Airenne 2003]

Protein in Streptococcus pneumoniae: studied in [Heath 2000c]
Natural substrates and products in Streptococcus pneumoniae: part of fatty acid synthesis reducing double bonds of a great varity of acyl thioesters [Heath 2000c]
Substrates and products in Streptococcus pneumoniae: crotonyl-[acyl-carrier protein] + NADPH -> butyryl-[acyl-carrier protein] + NADP+ (substrate created by E. coli enzymes during assay) [Heath 2000c]
Cofactors in Streptococcus pneumoniae: FAD (enzyme contains 0.8 mol FAD/enzyme, but functional role is not investigated) [Heath 2000c]; NADH (also essential for activity, article leaves doubtful whether NADH or NADPH or both are cofactors) [Heath 2000c]
Inhibitors (-) in Streptococcus pneumoniae: not inhibited by: triclosan [Heath 2000c]
Specific activity in Streptococcus pneumoniae: 0.066 µmol/min/mg [Heath 2000c]
Molecular weight in Streptococcus pneumoniae: 34000 Da (FabK, gene sequence) [Heath 2000c]
Cloning in Streptococcus pneumoniae: fabK in expression plasmid [Heath 2000c]

Protein in uncultured bacterium pBF1: A0A1C9U547 [Khan 2018]
Substrates and products in uncultured bacterium pBF1: crotonyl-CoA + NADPH + H+ -> butanoyl-CoA + NADP+ [Khan 2018]; the purified protein exhibits NADPH-dependent enoyl-acyl carrier protein reductases activity but no 7alpha-hydroxysteroid dehydrogenase activity, despite its high homology with 7-AHSDH [Khan 2018]
Inhibitors (-) in uncultured bacterium pBF1: triclosan is not inhibitory due to the presence of an extrapolated six-amino-acid loop specific to FabL2, which prevents the entry of TCL into the active site of FabL2. Elimination of this extrapolated loop via site-directed mutagenesis results in the complete loss of triclosan resistance but not enzyme activity [Khan 2018]
KM in uncultured bacterium pBF1: 0.00963 mM for crotonyl-CoA (pH 7.0, 25°C) [Khan 2018]; 0.0276 mM for NADPH (pH 7.0, 25°C) [Khan 2018]
Variants in uncultured bacterium pBF1: deletion of the loop from Tyr96 to Val101 via site-directed mutagenesis results in the loss of triclosan resistance. The mutant FabL2 retains its enoyl-acyl carrier protein reductase activity [Khan 2018]
Names used in uncultured bacterium pBF1: Fabl2 [Khan 2018]

Protein in Mycobacterium tuberculosis: studied in [Dutta 2013]
Natural substrates and products in Mycobacterium tuberculosis: beta-ketoacyl-[acyl-carrier protein] + NADH + H+ -> beta-hydroxyacyl-[acyl-carrier protein] + NAD+ [Dutta 2013]
Substrates and products in Mycobacterium tuberculosis: hexanoyl-CoA + NADH + H+ -> ? [Dutta 2013]; hexanoyl-[acyl-carrier protein] + NADH + H+ -> ? [Dutta 2013]
Cofactors in Mycobacterium tuberculosis: NADH [Dutta 2013]
Names used in Mycobacterium tuberculosis: beta-ketoacyl reductase [Dutta 2013]; fabG4 [Dutta 2013]

Protein in Salmonella enterica subsp. enterica serovar Typhimurium: as there is no information concerning the stereochemistry of hydrogen transfer from NADPH to substrate an appointment to EC 1.3.1.10 or EC 1.3.1.39 is impossible [Bergler 1996]; studied in [Turnowsky 1989]
Natural substrates and products in Salmonella enterica subsp. enterica serovar Typhimurium: part of fatty acid synthesis reducing double bonds of a great varity of acyl thioesters [Bergler 1996, Turnowsky 1989]
Variants in Salmonella enterica subsp. enterica serovar Typhimurium: G93S (leads to diazaborine resistance) [Bergler 1996, Turnowsky 1989]
Molecular weight in Salmonella enterica subsp. enterica serovar Typhimurium: 27770 Da (EnvM, gene sequence) [Turnowsky 1989]
Cloning in Salmonella enterica subsp. enterica serovar Typhimurium: envM in plasmid [Turnowsky 1989]

Protein in Bacillus subtilis 168: studied in [Kim 2007]
Natural substrates and products in Bacillus subtilis 168: catalyzes the NADPH-dependent reduction of trans-2-enoyl thioesters of both N-acetylcysteamine and acyl-carrier protein [Heath 2000b]
Substrates and products in Bacillus subtilis 168: (2E)-but-2-enoyl-[acyl carrier protein] + NADPH + H+ -> butanoyl-[acyl-carrier protein] + NADP+ [Heath 2000b]; S-((2E)-oct-2-enoyl)-N-acetylcysteamine + NADPH + H+ -> S-octanoyl-N-acetylcysteamine + NADP+ [Heath 2000b]; acyl-[acyl-carrier protein] + NADP+ -> trans-2,3-dehydroacyl-[acyl-carrier protein] + NADPH + H+ [Kim 2007]

Protein in Bacillus cereus 6A5: studied in [Kim 2010]
Natural substrates and products in Bacillus cereus 6A5: an acyl-[acyl-carrier protein] + NADP+ -> a trans-2,3-dehydroacyl-[acyl-carrier protein] + NADPH + H+ [Kim 2010]
Substrates and products in Bacillus cereus 6A5: an acyl-[acyl-carrier protein] + NADP+ -> a trans-2,3-dehydroacyl-[acyl-carrier protein] + NADPH + H+ (assay method by consumption of beta-nicotinamide adenine dinucleotide phosphate during reduction of trans-2-octenoyl-N-acetylcysteamine as the substrate) [Kim 2010]

Protein in Porphyromonas gingivalis W83: fabK (Q7MAW0) [Hevener 2012]
Substrates and products in Porphyromonas gingivalis W83: crotonyl-[acyl-carrier protein] + NADPH + H+ -> butyryl-[acyl-carrier protein] + NADP+ [Hevener 2012]; enzyme possesses intrinsic NADPH oxidase activity in the absence of the crotonyl-CoA substrate [Hevener 2012]

Protein in Staphylococcus aureus RN4220: studied in [Yao 2013]
Substrates and products in Staphylococcus aureus RN4220: crotonyl-CoA + NADPH + H+ -> ? [Yao 2013]; crotonyl-[acyl-carrier protein] + NADPH + H+ -> ? [Yao 2013]

Protein in Carthamus tinctorius: safflower, enoyl-ACP reductase II, as there is no information concerning the stereochemistry of hydrogen transfer from NADPH to substrate an appointment to EC 1.3.1.10 or EC 1.3.1.39 is impossible [Shimakata 1982]
Natural substrates and products in Carthamus tinctorius: part of fatty acid synthesis reducing double bonds of a great varity of acyl thioesters [Shimakata 1982]

Protein in Bacillus cereus DSM 31: fabI (Q81GI3) [Kim 2010]
Natural substrates and products in Bacillus cereus DSM 31: an acyl-[acyl-carrier protein] + NADP+ -> a trans-2,3-dehydroacyl-[acyl-carrier protein] + NADPH + H+ [Kim 2010]

Protein in Porphyromonas gingivalis ATCC BAA-308: fabK (Q7MAW0) [Hevener 2018]

References:
[Shimakata 1982] Shimakata, T.; Stumpf, P.K. The procaryotic nature of the fatty acid synthetase of developing Carthamus tinctorius L. (Safflower) seeds (1982), Arch. Biochem. Biophys., 217, 144-154.
[Bergler 1996] Bergler, H.; Fuchsbichler, S.; Hoegenauer, G.; Turnowsky, F. The enoyl-[acyl-carrier-protein] reductase (FabI) of Escherichia coli, which catalyzes a key regulatory step in fatty acid biosynthesis, accepts NADH and NADPH as cofactors and is inhibited by palmitoyl-CoA (1996), Eur. J. Biochem., 242, 689-694.
[Heath 2000b] Heath, R.J.; Su, N.; Murphy, C.K.; Rock, C.O. The enoyl-[acyl-carrier-protein] reductases FabI and FabL from Bacillus subtilis (2000), J. Biol. Chem., 275, 40128-40133.
[Turnowsky 1989] Turnowsky, F.; Fuchs, K.; Jeschek, C.; Hogenauer, G. EnvM genes of Salmonella typhimurium and Escherichia coli (1989), J. Bacteriol., 171, 6555-6565.
[Heath 2000c] Heath, R.J.; Rock, C.O. A triclosan-resistant bacterial enzyme (2000), Nature, 406, 145-146.
[Airenne 2003] Airenne, T.T.; Torkko, J.M.; Van den plas, S.; Sormunen, R.T.; Kastaniotis, A.J.; Wierenga, R.K.; Kalervo Hiltunen, J. Structure-function analysis of enoyl thioester reductase involved in mitochondrial maintenance (2003), J. Mol. Biol., 327, 47-59.
[Kim 2007] Kim, K.H.; Park, J.K.; Ha, B.H.; Moon, J.H.; Kim, E.E. Crystallization and preliminary X-ray crystallographic analysis of enoyl-ACP reductase III (FabL) from Bacillus subtilis (2007), Acta Crystallogr. Sect. F, 63, 246-248.
[Kim 2010] Kim, S.J.; Ha, B.H.; Kim, K.H.; Hong, S.K.; Shin, K.J.; Suh, S.W.; Kim, E.E. Dimeric and tetrameric forms of enoyl-acyl carrier protein reductase from Bacillus cereus (2010), Biochem. Biophys. Res. Commun., 400, 517-522.
[Hevener 2012] Hevener, K.E.; Mehboob, S.; Boci, T.; Truong, K.; Santarsiero, B.D.; Johnson, M.E. Expression, purification and characterization of enoyl-ACP reductase II, FabK, from Porphyromonas gingivalis (2012), Protein Expr. Purif., 85, 100-108.
[Dutta 2013] Dutta, D.; Bhattacharyya, S.; Roychowdhury, A.; Biswas, R.; Das, A. Crystal structure of hexanoyl-CoA bound to beta-ketoacyl reductase FabG4 of Mycobacterium tuberculosis (2013), Biochem. J., 450, 127-139.
[Yao 2013] Yao, J.; Maxwell, J.B.; Rock, C.O. Resistance to AFN-1252 arises from missense mutations in Staphylococcus aureus enoyl-acyl carrier protein reductase (FabI) (2013), J. Biol. Chem., 288, 36261-36271.
[Hevener 2018] Hevener, K.; Santarsiero, B.; Lee, H.; Jones, J.; Boci, T.; Johnson, M.; Mehboob, S. Structural characterization of Porphyromonas gingivalis enoyl-ACP reductase II (FabK) (2018), Acta Crystallogr. Sect. F, 74, 105-112 .
[Khan 2018] Khan, R.; Zeb, A.; Roy, N.; Magar, R.; Kim, H.; Lee, K.; Lee, S. Biochemical and structural basis of triclosan resistance in a novel enoyl-acyl carrier protein reductase (2018), Antimicrob. Agents Chemother., 62, e00648 .